Organism: Homo sapiens

Receptors in cell-cell communication lists:
- FGFR1-4: listed by Kirouac 2010

Ligand: fibroblast growth factor 17 (FGF17)